Curated chemical-gene interactions, Comparative Toxicogenomics Database
Organism: Homo sapiens

The compound metabolite results in increased expression of mRNA:
- ACTA2, CCL2, CCL4, COL1A1, CXCL2, CXCL8, IL1A, IL1B, IL6, MMP9, PTGS2, S100A12, S100A8, TLR4, TNF (PMID 32289622)

The compound results in increased expression of mRNA:
- BAD, BAX, CASP3, CASP8 (PMID 34549778)

The compound results in decreased activity of protein:
- DIO2, DIO3 (PMID 30561685)
- DIO1 (PMID 29228274)
- TGFB1 (PMID 31652400)

The compound metabolite results in decreased expression of mRNA:
- MIF, MMP1, MMP3, S100A9 (PMID 32289622)

The compound results in increased activity of protein:
- CASP3 (PMID 34549778)
- ERBB2 (PMID 11222871)
- NR1I2 (PMID 20143881)

The compound results in decreased expression of mRNA:
- CLDN1, OCLN, TJP1 (PMID 34549778)

The compound results in decreased phosphorylation of protein:
- EGFR, MAPK1, MAPK3 (PMID 28426875)

The compound results in decreased expression of protein:
- CLDN1 (PMID 34549778)

The compound metabolite results in increased expression of protein:
- COL1A1 (PMID 32289622)

The compound results in increased phosphorylation of protein:
- MAPK8 (PMID 34549778)

Effects on cell and tissue processes:
- [the compound results in increased activity of CASP3 protein] which results in increased apoptotic process, in Caco-2 Cells (PMID 34549778)
- the compound results in increased cellular response to DNA damage stimulus, in HCT116 Cells (PMID 19591892)
- the compound results in increased cellular response to DNA damage stimulus, in Hep G2 Cells (PMID 19591892)
- the compound metabolite results in increased fibroblast activation, in Dermis, Fibroblasts, Cells, Cultured (PMID 32289622)
- the compound results in increased negative regulation of cell population proliferation, in HEK293 Cells (PMID 29555536)
- the compound metabolite results in increased negative regulation of keratinocyte differentiation, in Foreskin, Keratinocytes, Cells, Cultured (PMID 32289622)
- the compound metabolite results in increased negative regulation of keratinocyte migration, in Foreskin, Keratinocytes, Cells, Cultured (PMID 32289622)
- the compound results in decreased positive regulation of cell population proliferation, in Mammary Glands, Human, Cell Line, Tumor (PMID 28426875)
- the compound affects reactive oxygen species metabolic process, in Caco-2 Cells, Intracellular Space (PMID 34549778)
- [the compound affects reactive oxygen species metabolic process] which results in increased abundance of Reactive Oxygen Species, in Caco-2 Cells, Intracellular Space (PMID 34549778)
- the compound affects regulation of mitochondrial membrane potential, in Caco-2 Cells, Mitochondria (PMID 34549778)
- the compound results in increased tight junction disassembly, in Caco-2 Cells (PMID 34549778)
- [the compound results in increased tight junction disassembly] which results in increased transport of fluorescein isothiocyanate dextran, in Caco-2 Cells (PMID 34549778)

Compound: tetrachloroisophthalonitrile (MeSH C005806)
